MNXR102254: Cytochrome P450 17A1

Reaction: 2 H(+) (MNXM1) + 2 17alpha-hydroxypregnenolone (MNXM730460) + O2 (MNXM735438) + 2 NADPH (MNXM738702) = 2 NADP(+) (MNXM5) + 2 3beta-hydroxyandrost-5-en-17-one (MNXM731293) + 2 acetaldehyde (MNXM75) + 2 H2O (WATER)
Mass and charge balanced.
Compounds:
- H(+) (MNXM1; mnx:PROTON), H, charge 1, SMILES [H+]
- 17alpha-hydroxypregnenolone (MNXM730460; chebi:28750), C21H32O3, charge 0, SMILES CC(=O)[C@@]1(O)CC[C@H]2[C@@H]3CC=C4C[C@@H](O)CC[C@]4(C)[C@H]3CC[C@@]21C
- O2 (MNXM735438; chebi:15379), O2, charge 0, SMILES O=O
- NADPH (MNXM738702; chebi:57783), C21H26N7O17P3, charge -4, SMILES NC(=O)C1=CN([C@@H]2O[C@H](COP(=O)([O-])OP(=O)([O-])OC[C@H]3O[C@@H](N4C=NC5=C4N=CN=C5N)[C@H](OP(=O)([O-])[O-])[C@@H]3O)[C@@H](O)[C@H]2O)C=CC1
- NADP(+) (MNXM5; chebi:58349), C21H25N7O17P3, charge -3, SMILES NC(=O)C1=CC=C[N+]([C@@H]2O[C@H](COP(=O)([O-])OP(=O)([O-])OC[C@H]3O[C@@H](N4C=NC5=C4N=CN=C5N)[C@H](OP(=O)([O-])[O-])[C@@H]3O)[C@@H](O)[C@H]2O)=C1
- 3beta-hydroxyandrost-5-en-17-one (MNXM731293; chebi:28689), C19H28O2, charge 0, SMILES C[C@]12CC[C@H](O)CC1=CC[C@@H]1[C@@H]2CC[C@]2(C)C(=O)CC[C@@H]12
- acetaldehyde (MNXM75; chebi:15343), C2H4O, charge 0, SMILES CC=O
- H2O (WATER; mnx:WATER), H2O, charge 0, SMILES [H]O[H]
EC numbers: 1.14.99.9 (Transferred entry: 1.14.14.19)

The same reaction in each source database:
- BiGG P45017A2r (Cytochrome P450 17A1): H2O H2O + Nicotinamide adenine dinucleotide phosphate + Acetaldehyde + Dehydroepiandrosterone = H+ + Nicotinamide adenine dinucleotide phosphate - reduced + 0.5 O2 O2 + 17alpha-Hydroxypregnenolone
